RNA polymerase sigma factor RpoD (rpoD, b3067, UniProt P00579)

Organism: Escherichia coli K-12 MG1655
General function: transcription initiation from bacterial-type RNA polymerase promoter
Specific function: Sigma factors are initiation factors that promote the attachment of RNA polymerase to specific initiation sites and are then released. This sigma factor is the primary sigma factor during exponential growth. Preferentially transcribes genes associated with fast growth, such as ribosomal operons, other protein-synthesis related genes, rRNA- and tRNA-encoding genes and prfB.

Gene Ontology:
Function: cytoplasm; DNA binding; response to heat; sequence-specific DNA binding transcription factor activity; sigma factor activity; transcription initiation from bacterial-type RNA polymerase promoter